Organism: Listeria monocytogenes serovar 1/2a (strain ATCC BAA-679 / EGD-e)

Member: Bifunctional protein GlmU, gene glmU (lmo0198), UniProt Q8YAD4, EC 2.7.7.23, 2.3.1.157
  alpha-D-glucosamine 1-phosphate + acetyl-CoA = N-acetyl-alpha-D-glucosamine 1-phosphate + CoA + H(+) [RHEA:13725]
  N-acetyl-alpha-D-glucosamine 1-phosphate + UTP + H(+) = UDP-N-acetyl-alpha-D-glucosamine + diphosphate [RHEA:13509]
  Cofactors: Mg(2+)
  Location: Cytoplasm
  Function: Catalyzes the last two sequential reactions in the de novo biosynthetic pathway for UDP-N-acetylglucosamine (UDP-GlcNAc). The C-terminal domain catalyzes the transfer of acetyl group from acetyl coenzyme A to glucosamine-1-phosphate (GlcN-1-P) to produce N-acetylglucosamine-1-phosphate (GlcNAc-1-P), which is converted into UDP-GlcNAc by the transfer of uridine 5-monophosphate (from uridine 5-triphosphate), a reaction catalyzed by the N-terminal domain.
  Evidence for the pathway: by sequence model

Pathway: LPS lipid A biosynthesis (bacterial outer membrane biogenesis) in Listeria monocytogenes serovar 1/2a (strain ATCC BAA-679 / EGD-e).
